Organism: Bacillus subtilis 168
Source: SubtiWiki functional category

Genes and their functions:
- bcaP (BSU_09460): uptake of branched-chain amino acids, threonine, serine, and asparagine
   product: amino acid transporter
   reaction: high affinity uptake of isoleucine and valine [PMID 25645558], (symport with H+); uptake of threonine [PMID 32743959], (symport with H+); uptake of serine [PMID 32743959], (symport with H+); uptake of asparagine [PMID 38193659], (symport with H+); uptake of diaminopropionic acid [PMID 38470260], (symport with H+)
   localization: cell membrane [PMID 18763711]
- bcd (BSU_24080): utilization of branched-chain amino acids
   product: valine dehydrogenase, isoleucine dehydrogenase, L-leucine dehydrogenase
   EC: 1.4.1.9
   reaction: L-valine + H2O + NAD+ => 3-methyl-2-oxobutyrate + NH4+ + NADH + H+ [PMID 40541930]; L-leucine + H2O + NAD+ => 4-methyl-2-oxovalerate + NH4+ + NADH + H+ [PMID 40541930]; L-isoleucine + H2O + NAD+ => 3-methyl-2-oxovalerate + NH4+ + NADH + H+ [PMID 40541930]
- bkdAA (BSU_24050): utilization of branched-chain keto acids
   product: 2-oxoisovalerate dehydrogenase (E1 alpha subunit)
   EC: 1.2.4.4
   reaction: 3-methyl-2-oxobutanoate + [dihydrolipoyllysine-residue (2-methylpropanoyl)transferase]-(R)-N6-lipoyl-L-lysine + H+ => [dihydrolipoyllysine-residue (2-methylpropanoyl)transferase]-(R)-N6-(S8-2-methylpropanoyldihydrolipoyl)-L-lysine + CO2 (according to UniProt)
   cofactors: TPP [PMID 35988322]
   localization: Membrane-proximal (Spotty) [PMID 16479537]
- bkdAB (BSU_24040): utilization of branched-chain keto acids
   product: 2-oxoisovalerate dehydrogenase (E1 beta subunit)
   EC: 1.2.4.4
   reaction: 3-methyl-2-oxobutanoate + [dihydrolipoyllysine-residue (2-methylpropanoyl)transferase]-(R)-N6-lipoyl-L-lysine + H+ => [dihydrolipoyllysine-residue (2-methylpropanoyl)transferase]-(R)-N6-(S8-2-methylpropanoyldihydrolipoyl)-L-lysine + CO2 (according to UniProt)
   localization: Cytoplasm (Homogeneous) [PMID 16479537]
- bkdB (BSU_24030): utilization of branched-chain keto acids
   product: 2-oxoisovalerate dehydrogenase (E2 subunit, lipoamide acyltransferase)
   EC: 2.3.1.168
   reaction: (R)-N6-dihydrolipoyl-L-lysyl-[protein] + 2-methylpropanoyl-CoA => (R)-N6-(S8-2-methylpropanoyldihydrolipoyl)-L-lysyl-[protein] + CoA (according to UniProt)
   cofactors: lipoic acid (on Lys-44), can probably be removed by srtN [PMID 28900027]
   localization: Nucleoid (Heterogeneous) [PMID 16479537]
- bkdR (BSU_24100): regulation of branched-chain amino acid utilization
   product: transcriptional activator (for sigL-dependent promoter)
- buk (BSU_24070): utilization of branched-chain keto acids
   product: butyrate kinase
   EC: 2.7.2.7
   reaction: ATP + butanoate => ADP + butanoyl phosphate (according to UniProt)
   localization: cytoplasm (according to Swiss-Prot)
- citB (BSU_18000): TCA cycle
   product: aconitase, trigger enzyme
   EC: 4.2.1.3
   reaction: citrate => isocitrate (according to UniProt); 3-hydroxybutane-1,2,3-tricarboxylate => 2-methyl-cis-aconitate + H2O (according to UniProt); Binding to iron responsive elements (IRE RNA) in the absence of the FeS cluster [PMID 23354745, 10468622]; 2-methylaconitate => 2-methyl-isocitrate in the methylcitric acid cycle [PMID 28956599]
   cofactors: FeS cluster [PMID 29292548]
- lpdV (BSU_24060): utilization of branched-chain keto acids
   product: 2-oxoisovalerate dehydrogenase (E3 subunit, dihydrolipoamide dehydrogenase)
   EC: 1.8.1.4
   reaction: (R)-N6-dihydrolipoyl-L-lysyl-[protein] + NAD+ => (R)-N6-lipoyl-L-lysyl-[protein] + H+ + NADH (according to UniProt)
   cofactors: FAD (according to UniProt)
- mmgA (BSU_24170): mother cell metabolism, leucine utilization
   product: degradative acetoacetyl-CoA thiolase
   EC: 2.3.1.9
   reaction: 2 acetyl-CoA => CoA + acetoacetyl-CoA  [PMID 19935659]
- mmgB (BSU_24160): mother cell metabolism
   product: 3-hydroxyacyl-CoA dehydrogenase (acetoacetyl-CoA)
   EC: 1.1.1.157
   reaction: (3S)-hydroxybutanoyl-CoA + NADP+ => acetoacetyl-CoA + H+ + NADPH (according to UniProt)
- mmgC (BSU_24150): mother cell metabolism
   product: acyl-CoA dehydrogenase
   reaction: A + 2,3-saturated acyl-CoA => 2,3-dehydroacyl-CoA + AH2 (according to UniProt)
   cofactors: FAD (according to UniProt)
- mmgD (BSU_24140): mother cell metabolism
   product: 2-methylcitrate synthase
   EC: 2.3.3.5
   reaction: propionyl-CoA + H2O + oxaloacetate => 2-methylcitrate + CoA [PMID 28956599]; does also have (albeit weaker) citrate synthase activity [PMID 28956599]; acetyl-CoA + H2O + oxaloacetate => citrate + CoA + H+ (according to UniProt)
- mmgE (BSU_24130): mother cell metabolism
   product: 2-methylcitrate dehydratase
   EC: 4.2.1.79
   reaction: 2-methylcitrate => 2-methylaconitate [PMID 28956599]; citrate => cis-aconitate + H2O (according to UniProt)
   cofactors: Fe-S cluster [PMID 29292548]
- mmgF (BSU_24120): mother cell metabolism
   product: methylisocitrate lyase
   EC: 4.1.3.30
   reaction: 2-methyl-isocitrate => pyruvate + succinate [PMID 28956599]; 3-hydroxybutane-1,2,3-tricarboxylate => pyruvate + succinate (according to UniProt)
- ptb (BSU_24090): utilization of branched-chain keto acids
   product: phosphate butyryltransferase
   EC: 2.3.1.19
   reaction: butanoyl-CoA + phosphate => butanoyl phosphate + CoA (according to UniProt)
- yngE (BSU_18210): mother cell metabolism, leucine utilization
   product: methylcrotonoyl-CoA carboxylase, subunit
   EC: 6.4.1.4
   reaction: 3-methylbut-2-enoyl-CoA + Biotin-CO2 -- 3-methyl-glutaconyl-CoA +  biotin [PMID 19935659]
- yngF (BSU_18220): mother cell metabolism, leucine utilization
   product: methylglutaconyl-CoA hydratase
   EC: 4.2.1.18
   reaction: 3-methylglutaconyl-CoA --→(S)-3-hydroxy-3-methylglutaryl-CoA [PMID 19935659]
- yngG (BSU_18230): mother cell metabolism, leucine utilization
   product: 3-hydroxy-3-methylglutaryl-coenzyme A (HMG-CoA) lyase
   EC: 4.1.3.4
   reaction: (S)-3-hydroxy-3-methylglutaryl-CoA => acetyl-CoA + acetoacetate [PMID 19935659]
- yngH (BSU_18240): mother cell metabolism, leucine utilization
   product: methylcrotonoyl-CoA carboxylase, subunit
   EC: 6.4.1.4
   reaction: ATP + hydrogencarbonate + N6-biotinyl-L-lysyl-[protein] => ADP + H+ + N6-carboxybiotinyl-L-lysyl-[protein] + phosphate (according to UniProt); acetyl-CoA + ATP + hydrogencarbonate => ADP + H+ + malonyl-CoA + phosphate (according to UniProt)
   cofactors: biotin
- yngHB (BSU_18239): mother cell metabolism, leucine utilization
   product: acyl-CoA carboxylase subunit
   cofactors: biotin [PMID 24816803]
- yngI (BSU_18250): mother cell metabolism, leucine utilization
   product: aceto-acetyl-CoA ligase
   EC: 6.2.1.16
   reaction: ATP + acetoacetate + CoA <=> AMP + diphosphate + acetoacetyl-CoA [PMID 19935659]
- yngJ (BSU_18260): mother cell metabolism, leucine utilization
   product: 3-methylbutanoyl-CoA dehydrogenase
   EC: 1.3.99.10
   reaction: 3-methylbutanoyl-CoA -→ 3-methylbut-2-enoyl-CoA [PMID 19935659]; A + 2,3-saturated acyl-CoA => 2,3-dehydroacyl-CoA + AH2 (according to UniProt)
   cofactors: FAD (according to UniProt)

Category: Utilization of branched-chain amino acids

Parent categories: Metabolism > Amino acid/ nitrogen metabolism > Utilization of amino acids
